Reaction: malonyl-CoA + Decanoyl-ACP = CO2 + CoA + 3-oxododecanoyl-acp
Not balanced or not checked.
Compounds:
- malonyl-CoA (MNXM1106093; chebi:57384), C24H33N7O19P3S, charge -5, SMILES CC(C)(COP(=O)([O-])OP(=O)([O-])OC[C@H]1O[C@@H](N2C=NC3=C2N=CN=C3N)[C@H](O)[C@@H]1OP(=O)([O-])[O-])[C@@H](O)C(=O)NCCC(=O)NCCSC(=O)CC(=O)[O-]
- Decanoyl-ACP (MNXM728618; seedM:cpd11474)
- CO2 (MNXM13; chebi:16526), CO2, charge 0, SMILES O=C=O
- CoA (MNXM727276; chebi:57287), C21H32N7O16P3S, charge -4, SMILES CC(C)(COP(=O)([O-])OP(=O)([O-])OC[C@H]1O[C@@H](N2C=NC3=C2N=CN=C3N)[C@H](O)[C@@H]1OP(=O)([O-])[O-])[C@@H](O)C(=O)NCCC(=O)NCCS
- 3-oxododecanoyl-acp (MNXM728599; seedM:cpd11489)

The same reaction in each source database:
- ModelSEED: H+ + Malonyl-CoA + Decanoyl-ACP = CoA + CO2 + 3-oxododecanoyl-acp

Names: 3-oxo-dodecanoyl-[acyl-carrier protein] synthase; RXN-9652.c; RXN-9652.e; beta-ketoacyl-[acyl-carrier-protein] synthase I
EC numbers: 2.3.1.41 (beta-ketoacyl-[acyl-carrier-protein] synthase I)
Source identifiers: ModelSEED rxn25740, ModelSEED rxn38504
MetaNetX MNXR177535
